5-hydroxytryptamine serotonin receptor 1B (gene HTR1B, UniProt A1Y9Q2, BMDBP02213)

Organism: Bos taurus
Type: enzyme
General function: Involved in receptor activity

Associated metabolites:
Serotonin